# Skeletal muscle sarcoglycan-sarcospan complex SG-SPN
Organism: Oryctolagus cuniculus
Source: CORUM 5.0

Subunits:
1. 
2. SGCA
3. SGCB
4. SGCD
5. SSPN